Type: synthetic organic

Targets:
A1 receptor [Adora1] (antagonist, selective; pKi 7.8; rat; PMID 10737749)
A1 receptor [ADORA1] (antagonist, selective; pKi 6.4; human; PMID 10737749)
A2A receptor [Adora2a] (antagonist, selective; pKi 6.2; rat; PMID 10737749)
A2A receptor [ADORA2A] (antagonist; pKi 6.3; human; PMID 10737749)
A2B receptor [Adora2b] (antagonist, non-selective; pKi 8.5; mouse; PMID 19141710)
A2B receptor [Adora2b] (antagonist, selective; pKi 7.8-7.9; rat; PMID 10737749, 12954362)
A2B receptor [ADORA2B] (antagonist, selective; pKi 8.8; human; PMID 11266650, 10737749)
A3 receptor [ADORA3] (antagonist, selective; pKi 6.2; human; PMID 10737749)

Ligand: MRS1754